EC 2.1.1.322: type IV protein arginine methyltransferase

Reaction catalysed:
- L-arginyl-[protein] + S-adenosyl-L-methionine = N(5)-methyl-L-arginyl-[protein] + S-adenosyl-L-homocysteine + H(+)
Comments:
- This enzyme, characterized from the yeast Saccharomyces cerevisiae, methylates the the Delta-nitrogen atom of arginine residues within proteins.
- Among its substrates are Arg(67) of the ribosomal protein L12. cf. EC 2.1.1.319, EC 2.1.1.320 and EC 2.1.1.321.
- Formerly EC 2.1.1.23, EC 2.1.1.124, EC 2.1.1.125 and EC 2.1.1.126.
Class: Transferases (EC 2.-.-.-) > Transferring one-carbon groups (EC 2.1.-.-) > Methyltransferases (EC 2.1.1.-)
Rhea reactions: L-arginyl-[protein] + S-adenosyl-L-methionine = N(5)-methyl-L-arginyl-[protein] + S-adenosyl-L-homocysteine + H(+) (RHEA:48116)
